Pathway figure: The schematic represents the metabolic status of cancer stem cells (CSCs) in three broad categories based on the location
Paper: Cancer Stem Cell Metabolism and Potential Therapeutic Targets. Vusala Snyder, et al. Front Oncol. 2018;8:203. PMC5996058, F1

Caption: The schematic represents the metabolic status of cancer stem cells (CSCs) in three broad categories based on the location. CSCs in a normoxic tumor: stemness has been associated with upregulation of glycolytic enzymes in those CSCs that rely on glucose pathway, as well as with dependence on mitochondrial pathway as evidenced by increased mitochondrial mass, membrane potential in CSCs and mitochondrial fatty acid oxidation (FAO) for generation of adenosine 5′-triphosphate and nicotinamide adenine dinucleotide. CSCs in tumor under hypoxia: hypoxia-inducible factor-1α (HIF-1α) promotes upregulation and potentiated activity of several glycolytic proteins, such as transporters (GLUT1, GLUT3) and various isoforms of glycolytic enzymes. CSCs in the metastatic niche: CSCs induced by epithelial-to-mesenchymal transition, have augmented utilization of extracellular catabolites, such as pyruvate, lactate, glutamine, glutamate, alanine, or ketone bodies. In nutrient poor states, quiescent disseminated tumor cells rely on alternative energy sources such as autophagy. The CSC stem cell model of treatment proposes the prevention of recurrence if all CSCs are eliminated.
